MNXR134613: ent-Copalyl-diphosphate diphosphate-lyase [ent-abieta-8(14),12-diene-forming]

Reaction: diphosphate (MNXM11) + Palustradiene (MNXM6371) = ent-copalyl diphosphate (MNXM720)
Mass and charge balanced.
EC numbers: 4.2.3.-; 4.2.3.32 (levopimaradiene synthase)

The same reaction in each source database:
- ModelSEED rxn04178 (ent-Copalyl-diphosphate diphosphate-lyase [ent-abieta-8(14),12-diene-forming]; R06304): Copalyl diphosphate = PPi + H+ + Palustradiene
